MNXR197647: reaction in the MetaNetX namespace

Reaction: UDP (MNXM1102128) + anthocyanin A3 (MNXM1368807) + H(+) (MNXM1) = UDP-alpha-D-glucose (MNXM1364019) + cyanidin 3-O-[6-O-(4-coumaroyl)]-beta-D-sambubioside (MNXM1368979)
Mass and charge balanced.
Compounds:
- UDP (MNXM1102128; chebi:58223), C9H11N2O12P2, charge -3, SMILES O=C1C=CN([C@@H]2O[C@H](COP(=O)([O-])OP(=O)([O-])[O-])[C@@H](O)[C@H]2O)C(=O)N1
- anthocyanin A3 (MNXM1368807; chebi:192536), C41H44O22, charge 0, SMILES O=C(/C=C/C1=CC=C(O)C=C1)OC[C@H]1O[C@@H](OC2=C(C3=CC(O)=C(O)C=C3)[O+]=C3C=C([O-])C=C(O[C@@H]4O[C@H](CO)[C@@H](O)[C@H](O)[C@H]4O)C3=C2)[C@H](O[C@@H]2OC[C@@H](O)[C@H](O)[C@H]2O)[C@@H](O)[C@@H]1O
- H(+) (MNXM1; mnx:PROTON), H, charge 1, SMILES [H+]
- UDP-alpha-D-glucose (MNXM1364019; chebi:58885), C15H22N2O17P2, charge -2, SMILES O=C1C=CN([C@@H]2O[C@H](COP(=O)([O-])OP(=O)([O-])O[C@H]3O[C@H](CO)[C@@H](O)[C@H](O)[C@H]3O)[C@@H](O)[C@H]2O)C(=O)N1
- cyanidin 3-O-[6-O-(4-coumaroyl)]-beta-D-sambubioside (MNXM1368979; metacycM:CPD-16536), C35H34O17, charge 0, SMILES O=C(/C=C/C1=CC=C(O)C=C1)OC[C@H]1O[C@@H](OC2=CC3=C([O-])C=C(O)C=C3[O+]=C2C2=CC(O)=C(O)C=C2)[C@H](O[C@@H]2OC[C@@H](O)[C@H](O)[C@H]2O)[C@@H](O)[C@@H]1O
EC numbers: 2.4.1

The same reaction in each source database:
- MetaCyc RXN-15330: UDP-alpha-D-glucose + cyanidin 3-O-[6-O-(4-coumaroyl)]-beta-D-sambubioside => arabidopsis anthocyanin A3 + UDP + H+
